Pten, phosphatase and tensin homolog (Rattus norvegicus)

Lipid-related gene in the LIPID MAPS Proteome Database (LMP012638). Gene ID 50557. UniProt O54857.

Synonyms: Mmac; TEP1; MMAC1;
Alternate names: phosphatidylinositol 3,4,5-trisphosphate 3-phosphatase and dual-specificity protein phosphatase PTEN; mutated in multiple advanced cancers 1; protein tyrosine phosphatase and tensin-like protein; phosphatase and tensin homolog deleted on chromosome ten; phosphatidylinositol-3,4,5-trisphosphate 3-phosphatase and dual-specificity protein phosphatase PTEN;
Map Location: 1q41-q43
Summary: may be involved in regulation of phosphoinositide 3-kinase and Akt kinase mediated antiapoptotic pathways [RGD, Feb 2006]
KEGG pathways: Endometrial cancer; Focal adhesion; FoxO signaling pathway; Glioma; Hepatitis B; Inositol phosphate metabolism; Melanoma; MicroRNAs in cancer; PI3K-Akt signaling pathway; Pathways in cancer; Phosphatidylinositol signaling system; Prostate cancer; Small cell lung cancer; Tight junction; mTOR signaling pathway; p53 signaling pathway
Reactome pathways: Adaptive Immune System; Constitutive PI3K/AKT Signaling in Cancer; DAP12 interactions; DAP12 signaling; Disease; Downstream TCR signaling; Downstream signal transduction; Downstream signaling events of B Cell Receptor (BCR); Downstream signaling of activated FGFR; Fc epsilon receptor (FCERI) signaling; GAB1 signalosome; Immune System; Innate Immune System; Inositol phosphate metabolism; Metabolism; Metabolism of lipids and lipoproteins; NGF signalling via TRKA from the plasma membrane; Negative regulation of the PI3K/AKT network; PI Metabolism; PI-3K cascade; PI3K events in ERBB2 signaling; PI3K events in ERBB4 signaling; PI3K/AKT Signaling in Cancer; PI3K/AKT activation; PIP3 activates AKT signaling; Phospholipid metabolism; Role of LAT2/NTAL/LAB on calcium mobilization; Signal Transduction; Signaling by EGFR; Signaling by EGFR in Cancer; Signaling by ERBB2; Signaling by ERBB4; Signaling by FGFR; Signaling by FGFR in disease; Signaling by PDGF; Signaling by SCF-KIT; Signaling by the B Cell Receptor (BCR); Signalling by NGF; Synthesis of IP3 and IP4 in the cytosol; Synthesis of PIPs at the plasma membrane; TCR signaling
GO function: PDZ domain binding (IPI); inositol-1,3,4,5-tetrakisphosphate 3-phosphatase activity (IEA); magnesium ion binding (IEA); phosphatidylinositol-3,4,5-trisphosphate 3-phosphatase activity (IDA); phosphatidylinositol-3,4-bisphosphate 3-phosphatase activity (IEA); phosphatidylinositol-3-phosphatase activity (IEA); platelet-derived growth factor receptor binding (IDA); protein serine/threonine phosphatase activity (IEA); protein tyrosine phosphatase activity (IEA); protein tyrosine/serine/threonine phosphatase activity (TAS)
GO process: activation of mitotic anaphase-promoting complex activity (IEA); aging (IEP); angiogenesis (IEA); canonical Wnt signaling pathway (IEA); cardiac muscle tissue development (IEA); central nervous system myelin maintenance (IEA); central nervous system neuron axonogenesis (IEA); dendritic spine morphogenesis (IEA); dentate gyrus development (IEA); endothelial cell migration (IEA); forebrain morphogenesis (IEA); inositol phosphate dephosphorylation (IEA); locomotor rhythm (IEA); long term synaptic depression (IMP); long-term synaptic potentiation (IEA); male mating behavior (IEA); maternal behavior (IEA); memory (IMP); multicellular organismal response to stress (IEA); negative regulation of G1/S transition of mitotic cell cycle (IEA); negative regulation of apoptotic process (IEA); negative regulation of axonogenesis (IEA); negative regulation of cell aging (IEA); negative regulation of cell migration (IEA); negative regulation of cell proliferation (IDA); negative regulation of cell size (IEA); negative regulation of cyclin-dependent protein serine/threonine kinase activity involved in G1/S transition of mitotic cell cycle (IEA); negative regulation of dendritic spine morphogenesis (IEA); negative regulation of epithelial cell proliferation (IEA); negative regulation of excitatory postsynaptic membrane potential (IEA); negative regulation of focal adhesion assembly (IEA); negative regulation of myelination (IEA); negative regulation of organ growth (IEA); negative regulation of phagocytosis (IMP); negative regulation of protein kinase B signaling (IEA); negative regulation of ribosome biogenesis (IEA); negative regulation of synaptic vesicle clustering (IEA); neuron projection development (IDA); neuron-neuron synaptic transmission (IEA); phosphatidylinositol dephosphorylation (IMP); platelet-derived growth factor receptor signaling pathway (IDA); positive regulation of apoptotic process (IMP); positive regulation of apoptotic signaling pathway (IEA); positive regulation of cell proliferation (IEA); positive regulation of excitatory postsynaptic membrane potential (IEA); positive regulation of protein ubiquitination involved in ubiquitin-dependent protein catabolic process (IEA); positive regulation of sequence-specific DNA binding transcription factor activity (IEA); postsynaptic density assembly (IEA); prepulse inhibition (IEA); presynaptic membrane assembly (IEA); prostate gland growth (IEA); protein kinase B signaling (IEA); protein stabilization (IEA); regulation of B cell apoptotic process (IEA); regulation of myeloid cell apoptotic process (IEA); response to ATP (IEP); response to arsenic-containing substance (IEP); response to drug (IEP); response to estradiol (IEP); response to ethanol (IEP); response to glucose (IEP); response to inorganic substance (IEP); response to nutrient (IEP); response to organic cyclic compound (IEP); response to organic substance (IEP); response to zinc ion (IEP); rhythmic synaptic transmission (IEA); social behavior (IEA); synapse maturation (IEA)
GO component: Schmidt-Lanterman incisure (IEA); cytoplasm (IDA); cytoplasmic side of plasma membrane (IEA); dendritic spine (IDA); mitochondrion (IDA); myelin sheath adaxonal region (IEA); neuron projection (IDA); nucleus (IDA); postsynaptic membrane (IDA)
Domains: Bifunctional phosphatidylinositol trisphosphate phosphatase/dual specificity phosphatase PTEN; C2 domain; Dual specificity phosphatase, catalytic domain; Protein-tyrosine phosphatase, active site; Protein-tyrosine phosphatase-like; Tensin phosphatase, C2 domain; Tensin phosphatase, lipid phosphatase domain